LTX-315
Homo sapiens, Comparative Toxicogenomics Database, MeSH C000609766

Effects on cell and tissue processes:
- LTX-315 results in increased apoptotic process, in Ovary, Cell Line, Tumor (PMID 34309113)
- LTX-315 results in decreased cell chemotaxis, in Ovary, Cell Line, Tumor (PMID 34309113)
- LTX-315 results in decreased cell migration, in Ovary, Cell Line, Tumor (PMID 34309113)
- LTX-315 results in decreased cellular metabolic process, in Ovary, Cell Line, Tumor (PMID 34309113)
- [LTX-315 affects mitotic cell cycle process] which results in increased G0 to G1 transition, in Ovary, Cell Line, Tumor (PMID 34309113)
- [LTX-315 affects mitotic cell cycle process] which results in decreased G2/M transition of mitotic cell cycle, in Ovary, Cell Line, Tumor (PMID 34309113)
- LTX-315 affects mitotic cell cycle process, in Ovary, Cell Line, Tumor (PMID 34309113)
- [LTX-315 affects mitotic cell cycle process] which results in decreased mitotic S phase, in Ovary, Cell Line, Tumor (PMID 34309113)
